Reaction class: C1x-C8y:*-O1a:C1y+C8y-C8y+C8y; C1y-C8y:*-*:C1x+C2x+C6a-C8y+C8x+C2b; C6a-C2b:O6a+O6a+*-*+*+C2b:C1y-C8y
KEGG reaction class RC03018 (atom-type changes at the reaction centre, the different atoms and the matched atoms)

Substrate-product pairs
  cis-4-(8-Hydroxypyren-7-yl)-2-oxobut-3-enoate / 7,8-Dihydropyrene-7-carboxylate

Reactions
  cis-4-(8-Hydroxypyren-7-yl)-2-oxobut-3-enoate <=> 7,8-Dihydropyrene-7-carboxylate (R09203)

Pathways
  Polycyclic aromatic hydrocarbon degradation (rn00624)
  Microbial metabolism in diverse environments (rn01120)
